Pathway: fatty acid biosynthesis
Organism: Lactobacillus johnsonii (strain CNCM I-12250 / La1 / NCC 533)

Class: Lipid metabolism

Member: Acyl carrier protein, gene acpP (LJ_1528), UniProt Q74IP1
  Location: Cytoplasm
  Function: Carrier of the growing fatty acid chain in fatty acid biosynthesis.
  Evidence for the pathway: by sequence model
